(R)-2,3-dihydroxy-3-methylbutanoate:NADP+ oxidoreductase (isomerizing)
KEGG reaction R04439

Equation
(R)-2,3-Dihydroxy-3-methylbutanoate + NADP+ <=> (S)-2-Acetolactate + NADPH + H+

Compounds
  NADPH (C00005, C21H30N7O17P3)
  NADP+ (C00006, C21H29N7O17P3)
  H+ (C00080, H)
  (R)-2,3-Dihydroxy-3-methylbutanoate (C04272, C5H10O4)
  (S)-2-Acetolactate (C06010, C5H8O4)

Substrate-product pairs
  NADPH / NADP+ (RC00001)
  (R)-2,3-Dihydroxy-3-methylbutanoate / (S)-2-Acetolactate (RC00836)

Pathways
  Pantothenate and CoA biosynthesis (map00770)
  Metabolic pathways (map01100)

Modules
  Valine/isoleucine biosynthesis, pyruvate => valine / 2-oxobutanoate => isoleucine (M00019)

Enzymes
  ketol-acid reductoisomerase [NAD(P)+] (EC 1.1.1.383)
  ketol-acid reductoisomerase (NADP+) (EC 1.1.1.86)

Orthologs
  ketol-acid reductoisomerase (ilvC, K00053): budding yeast ILV5; Arabidopsis AT3G58610; E. coli ilvC

Comment
  NAD+ (see R10916)

Cross-references
  RHEA: 22071
